Pathway figure: Molecular mechanisms of TLR4 in osteoporosis development
Paper: The critical role of toll-like receptor 4 in bone remodeling of osteoporosis: from inflammation recognition to immunity. Xianping Zhu, et al. Front Immunol. 2024;15(NA). PMC10948547, F1
Text mining of the figure suggests these Homo sapiens genes: CUL4A, ZEB1, HMGB1, KDM4A, MIR630, TLR4, MYD88, S100B, RUNX2

Caption: Molecular mechanisms of TLR4 in osteoporosis development. Multifactorial proteins and signaling cascades-mediated by TLR4 are involved in osteoporosis development. Various molecules directly or indirectly involve TLR4-mediated bone remodeling process via cross-talking interaction. For example, E3 ubiquitin ligase CUL4A promotes osteoclast differentiation by upregulating ZEB1 to repress miR-340-5p expression, causing HMGB1 upregulation and the TLR4 activation. Circ_0134944/miR-630 and miR-137/KDM4A elevate the TLR4 expression, together contribute to the pathophysiologic mechanism of osteoporosis. TLR4 induces osteoblast dysfunction by inhibiting the expression of RUNX2 and activating the S100B/ERK signaling pathway. TLR4/MyD88/NF-κB signaling induces the production of multiple proinflammatory cytokines, i.e., TNF-α, IL-1, and IL-6. TLR4, Toll-like receptor 4; NF-κB, nuclear factor kappa B MyD88, Myeloid differentiation primary response gene 88; ERK, Extracellular regulated protein kinases; RANKL, Nuclear factor-kappaB ligand; CUL4A, Cullin 4 A HMGB1, High mobility group box 1; Runx2, Runt-related transcription factor 2; KDM4A, Lysine-specific demethylase 4a
